RHEA:34907: molybdate(in) = molybdate(out)

Left side:
- molybdate (inside): CHEBI:36264; formula MoO4, charge -2; SMILES O=[Mo](=O)([O-])[O-]
Right side:
- molybdate (outside): CHEBI:36264; formula MoO4, charge -2; SMILES O=[Mo](=O)([O-])[O-]
Reaction SMILES (left to right): O=[Mo](=O)([O-])[O-]>>O=[Mo](=O)([O-])[O-]
Status: approved, transport across a membrane, chemically balanced.
